# Phosphomannomutase (SEC53, YFL045C, UniProt P07283); also called PMM

Organism: Saccharomyces cerevisiae S288C
EC: 5.4.2.8
Location: Cytoplasm
General function: Involved in catalytic activity
Specific function: Involved in the synthesis of the GDP-mannose and dolichol-phosphate-mannose required for a number of critical mannosyl transfer reactions

## Reactions
Mannose 6-phosphate => D-Mannose 1-phosphate
D-Mannose 1-phosphate <=> D-mannose 6-phosphate

## Pathways
Amino sugar and nucleotide sugar metabolism (PW002413); Mannose Metabolism (PW002391); Amino sugar and nucleotide sugar metabolism (ec00520); Fructose and mannose metabolism (ec00051)

## Metabolites
Mannose 6-phosphate; D-Mannose 1-phosphate; D-mannose 6-phosphate

## Gene Ontology
Component: cell part; intracellular part; cytoplasm
Function: isomerase activity; intramolecular transferase activity; intramolecular transferase activity, phosphotransferases; phosphomannomutase activity; catalytic activity
Process: monosaccharide metabolic process; hexose metabolic process; mannose metabolic process; mannose biosynthetic process; metabolic process; small molecule metabolic process; alcohol metabolic process

## References
PMID 3905826, PMID 15087486, PMID 7670463, PMID 17322287, PMID 3288631, PMID 14562106, PMID 17330950, PMID 17563356, PMID 18407956